Glycolysis in Halothermothrix orenii (strain H 168 / OCM 544 / DSM 9562)

Class: Carbohydrate degradation

Sub-pathway: D-glyceraldehyde 3-phosphate and glycerone phosphate from D-glucose
Step 3 of 4: ATP-dependent 6-phosphofructokinase, gene pfkA (Hore_03210), UniProt B8D1K5, EC 2.7.1.11
  beta-D-fructose 6-phosphate + ATP = beta-D-fructose 1,6-bisphosphate + ADP + H(+) [RHEA:16109]
  Cofactors: Mg(2+)
  Regulation: Allosterically activated by ADP and other diphosphonucleosides, and allosterically inhibited by phosphoenolpyruvate.
  Location: Cytoplasm
  Function: Catalyzes the phosphorylation of D-fructose 6-phosphate to fructose 1,6-bisphosphate by ATP, the first committing step of glycolysis.
  Evidence for the pathway: by sequence model

Sub-pathway: pyruvate from D-glyceraldehyde 3-phosphate
Step 3 of 5: 2,3-bisphosphoglycerate-independent phosphoglycerate mutase, gene gpmI (Hore_15800), UniProt B8CYG0, EC 5.4.2.12
  (2R)-2-phosphoglycerate = (2R)-3-phosphoglycerate [RHEA:15901]
  Cofactors: Mn(2+)
  Evidence for the pathway: by sequence model
